Hypoxanthine
Oryzias latipes, Comparative Toxicogenomics Database, MeSH D019271

Effects on cell and tissue processes:
- [bisphenol A affects hypoxanthine metabolic process] which results in decreased abundance of Hypoxanthine, in Ovary (PMID 37581432)
